# Cefpiramide
KEGG drug group DG00580

Class:
  Antibacterial
  DG01710  beta-Lactam antibiotic
  DG01714  Cephalosporin skeleton group
  DG01488  Cephem
  DG01776  Third-generation cephalosporin

Members:
  D03428  Cefpiramide (USP/INN)
  D01904  Cefpiramide sodium (JP18/USAN)

Comment:
  ATC code: J01DD11
